Reaction: GDP-mannose:GlcA-beta-(1->2)-D-Man-alpha-(1->3)-D-Glc-beta-(1->4)-D-Glc-alpha-1-diphospho-ditrans,octacis-undecaprenol 4-beta-mannosyltransferase
KEGG reaction R09734

## Equation
GDP-mannose + D-GlcA-beta-(1->2)-D-Man-alpha-(1->3)-D-Glc-beta-(1->4)-D-Glc-alpha-1-diphospho-ditrans,octacis-undecaprenol <=> GDP + D-Man-beta-(1->4)-GlcA-beta-(1->2)-D-Man-alpha-(1->3)-D-Glc-beta-(1->4)-D-Glc-alpha-1-diphospho-ditrans,octacis-undecaprenol

## Compounds
- GDP (C00035, C10H15N5O11P2)
- GDP-mannose (C00096, C16H25N5O16P2)
- D-GlcA-beta-(1->2)-D-Man-alpha-(1->3)-D-Glc-beta-(1->4)-D-Glc-alpha-1-diphospho-ditrans,octacis-undecaprenol (C19854, C79H130O28P2)
- D-Man-beta-(1->4)-GlcA-beta-(1->2)-D-Man-alpha-(1->3)-D-Glc-beta-(1->4)-D-Glc-alpha-1-diphospho-ditrans,octacis-undecaprenol (C19857, C85H140O33P2)

## Substrate-product pairs
- GDP / GDP-mannose (RC00005)
- D-GlcA-beta-(1->2)-D-Man-alpha-(1->3)-D-Glc-beta-(1->4)-D-Glc-alpha-1-diphospho-ditrans,octacis-undecaprenol / D-Man-beta-(1->4)-GlcA-beta-(1->2)-D-Man-alpha-(1->3)-D-Glc-beta-(1->4)-D-Glc-alpha-1-diphospho-ditrans,octacis-undecaprenol (RC00049)

## Enzymes
- GlcA-beta-(1->2)-D-Man-alpha-(1->3)-D-Glc-beta-(1->4)-D-Glc-alpha-1-diphospho-ditrans,octacis-undecaprenol 4-beta-mannosyltransferase (EC 2.4.1.251)

## Orthologs
- beta-1,4-mannosyltransferase (gumI, K13658)

## Cross-references
- RHEA: 28309
